PLCG1 with H2O (1-phosphatidylinositol 4,5-bisphosphate phosphodiesterase gamma-1, PLCG1, UniProt P19174)

Organism: Homo sapiens
Cofactors: Water
EC: 3.1.4.11

Function
Mediates the production of the second messenger molecules diacylglycerol (DAG) and inositol 1,4,5-trisphosphate (IP3). Plays an important role in the regulation of intracellular signaling cascades. Becomes activated in response to ligand-mediated activation of receptor-type tyrosine kinases, such as PDGFRA, PDGFRB, FGFR1, FGFR2, FGFR3 and FGFR4. Plays a role in actin reorganization and cell migration.

Regulation
PLCG1 with H2O activates (+) Phosphatidylinositol-4,5-bisphosphate